Effects of flavonoids on signaling pathway of NLRP3 inflammasome activation
Flavonoids: Broad Spectrum Agents on Chronic Inflammation. Hyun Lim, et al. Biomol Ther (Seoul). 2019 May;27(3):241-253. PMC6513185, F4

Effects of flavonoids on signaling pathway of NLRP3 inflammasome activation. Many flavonoids possess anti-inflammatory activities by interrupting various signaling stages of NLRP3 inflammasome pathway both in vitro and in vivo. They inhibit the expression of NLRP3 inflammasome-related components such as IL-1β, IL-18, NLRP3, and caspase-1 and/or block inflammasome assembly which are mediated through signaling molecules such as TLR4/NF-κB/NLRP3, PPARγ, TXNIP and Syk/Pyk2, etc.

Candidate Homo sapiens genes, from OCR of the figure and alias matching: IL1B, TLR4, NLRP3, SYK, TXNIP
Candidate Mus musculus genes, from OCR of the figure and alias matching: Tlr4, Nlrp3, Syk, Txnip
